Organism: Homo sapiens

Receptors in cell-cell communication lists:
- GRIA1 (Glutamate receptor 1): listed by OmniPath ligrecextra; PMID 24155668, 14612154
- GRIA2 (Glutamate receptor 2): listed by OmniPath ligrecextra; PMID 24155668, 14612154
- GRIA3 (Glutamate receptor 3): listed by OmniPath ligrecextra; PMID 24155668, 14612154
- GRIA4 (Glutamate receptor 4): listed by OmniPath ligrecextra; PMID 24155668, 14612154
- GRIK1 (Glutamate receptor ionotropic, kainate 1): listed by OmniPath ligrecextra; PMID 24155668, 14612154
- GRIK1+GRIK4: listed by OmniPath ligrecextra; PMID 31776169, 32594024, 24155668
- GRIK1+GRIK5: listed by OmniPath ligrecextra; PMID 31776169, 32594024, 24155668
- GRIK2 (Glutamate receptor ionotropic, kainate 2): listed by OmniPath ligrecextra; PMID 24155668, 14612154
- GRIK2+GRIK4: listed by OmniPath ligrecextra; PMID 31776169, 32594024, 24155668
- GRIK2+GRIK5: listed by OmniPath ligrecextra; PMID 31776169, 32594024, 24155668
- GRIK3 (Glutamate receptor ionotropic, kainate 3): listed by OmniPath ligrecextra; PMID 24155668, 14612154
- GRIK3+GRIK4: listed by OmniPath ligrecextra; PMID 31776169, 32594024, 24155668
- GRIK3+GRIK5: listed by OmniPath ligrecextra; PMID 31776169, 32594024, 24155668
- GRIN1+GRIN2A: listed by OmniPath ligrecextra; PMID 31776169, 32594024, 24155668
- GRIN1+GRIN2B: listed by OmniPath ligrecextra; PMID 31776169, 32594024, 24155668
- GRIN1+GRIN2C: listed by OmniPath ligrecextra; PMID 31776169, 32594024, 24155668
- GRIN1+GRIN2D: listed by OmniPath ligrecextra; PMID 31776169, 32594024, 24155668
- GRM1 (Metabotropic glutamate receptor 1): listed by OmniPath ligrecextra; PMID 24155668, 14612154
- GRM2 (Metabotropic glutamate receptor 2): listed by OmniPath ligrecextra; PMID 24155668, 14612154
- GRM3 (Metabotropic glutamate receptor 3): listed by OmniPath ligrecextra; PMID 24155668, 14612154
- GRM4 (Metabotropic glutamate receptor 4): listed by OmniPath ligrecextra; PMID 24155668, 14612154
- GRM5 (Metabotropic glutamate receptor 5): listed by OmniPath ligrecextra; PMID 24155668, 14612154
- GRM6 (Metabotropic glutamate receptor 6): listed by OmniPath ligrecextra; PMID 24155668, 14612154
- GRM7 (Metabotropic glutamate receptor 7): listed by OmniPath ligrecextra; PMID 24155668, 14612154
- GRM8 (Metabotropic glutamate receptor 8): listed by OmniPath ligrecextra; PMID 24155668, 14612154

Ligand: GLS+SLC17A8